Reaction: S-Adenosyl-L-methionine + Phosphatidyl-N-dimethylethanolamine <-> S-Adenosyl-L-homocysteine + Phosphatidylcholine (SABIO-RK)

Rattus norvegicus: phosphatidyl-N-methylethanolamine N-methyltransferase (EC 2.1.1.71). Source: Conversion of phosphatidylethanolamine to phosphatidylcholine in rat liver. Partial purification and characterization of the enzymatic activities (PMID 438165).
  - S-Adenosyl-L-methionine + Phosphatidyl-N-dimethylethanolamine => S-Adenosyl-L-homocysteine + Phosphatidylcholine; tissue liver; rate law Sequential; pH 9.2, 37 °C; concentration(Phosphatidyl-N-dimethylethanolamine) 0.2 to 0.85 mg/ml, Vmax 1.467e-08 mol s^-1 g^-1, concentration(S-Adenosyl-L-methionine) 5e-06 to 4e-05 M, Km(S-Adenosyl-L-methionine) 1.6e-05 M
  - S-Adenosyl-L-methionine + Phosphatidyl-N-dimethylethanolamine => S-Adenosyl-L-homocysteine + Phosphatidylcholine; tissue liver; rate law Sequential; pH 9.2, 37 °C; concentration(S-Adenosyl-L-methionine) 5e-06 to 4e-05 M, Km(Phosphatidyl-N-dimethylethanolamine) 0.00045 M, Vmax 1.467e-08 mol s^-1 g^-1, concentration(Phosphatidyl-N-dimethylethanolamine) 0.2 to 0.85 mg/ml
  - S-Adenosyl-L-methionine + Phosphatidyl-N-dimethylethanolamine => S-Adenosyl-L-homocysteine + Phosphatidylcholine; tissue liver; rate law Competitive product inhibition; pH 9.2, 37 °C; concentration(S-Adenosyl-L-homocysteine) 0 to 6e-06 M, concentration(S-Adenosyl-L-methionine) 5e-06 to 4e-05 M, concentration(Phosphatidyl-N-dimethylethanolamine) 0.0011 M, Ki(S-Adenosyl-L-homocysteine) 6.7e-06 M